iCstr1054FB23 (BioModels MODEL2304270001): Tropane, piperidine and pyridine alkaloid biosynthesis
Organism: Corynebacterium striatum
2 reactions and 4 genes.

1. Lysine decarboxylase, EC 4.1.1.18
   H+ + L-Lysine → 1,5-Diaminopentane + CO2  (default)
   Genes: I6I11_01015

2. Phenylalanine transaminase, EC 2.6.1.1, 2.6.1.5, 2.6.1.57, 2.6.1.9
   2-Oxoglutarate + L-Phenylalanine ⇌ L-Glutamate + Phenylpyruvate  (default)
   Genes: I6I11_07460 or I6I11_12095 or I6I11_12780